References for The Xanthan Glycosyl Transferase, GumD (GumD) Family (TC 9.B.18)
============================================================

Bianco, M.I., M. Jacobs, S.R. Salinas, A.G. Salvay, M.V. Ielmini, and L. Ielpi. (2014). Biophysical characterization of the outer membrane polysaccharide export protein and the polysaccharide co-polymerase protein from Xanthomonas campestris. Protein Expr Purif 101: 42-53.
Hegeman, A.D., J.W. Gross, and P.A. Frey. (2001). Probing catalysis by Escherichia coli dTDP-glucose-4,6-dehydratase: identification and preliminary characterization of functional amino acid residues at the active site. Biochemistry 40: 6598-6610.
Pérez-Burgos, M., I. García-Romero, J. Jung, E. Schander, M.A. Valvano, and L. Søgaard-Andersen. (2020). Characterization of the Exopolysaccharide Biosynthesis Pathway in Myxococcus xanthus. J. Bacteriol. 202:.
Yang, J., J. Zhang, Z. Zhu, X. Jiang, T. Zheng, and G. Du. (2022). Revealing novel synergistic defense and acid tolerant performance of Escherichia coli in response to organic acid stimulation. Appl. Microbiol. Biotechnol. [Epub: Ahead of Print]